iIT341: Nitrite Metabolism
Organism: Helicobacter pylori 26695
1 reaction and 1 gene.

reaction | equation | compartment | EC | gene rule | PMID
NTRARz | Nitrate + Reduced thioredoxin => H2O + Nitrite + Oxidized thioredoxin | cytosol | - | HP1563 | -